Pyruvate kinase isozymes R/L (gene PKLR, UniProt P30613, HMDBP00765, locus 1q21); also called Pyruvate kinase 1, R-type/L-type pyruvate kinase, Red cell/liver pyruvate kinase

Organism: Homo sapiens
EC: 2.7.1.40
General function: Involved in magnesium ion binding
Specific function: Plays a key role in glycolysis (By similarity).
Domains: PK (PF00224), PK_C (PF02887)

Reactions
reaction R00200 (experimental data)
reaction R00430 (experimental data)
reaction R01138 (experimental data)
reaction R01858 (experimental data)
Nucleoside triphosphate + Pyruvic acid = NDP+Phosphoenolpyruvic acid (experimental data; R02320)

Associated metabolites
ADP; Guanosine diphosphate; Guanosine triphosphate; Deoxyadenosine triphosphate; dADP; dGDP; dGTP; Pyruvic acid (PMID 17574881, 17547515, 16720364, 16644726, 16365052); Phosphoenolpyruvic acid; Magnesium; Potassium; Cytidine triphosphate; Inosine triphosphate; Uridine triphosphate; Uridine 5'-diphosphate; Adenosine triphosphate; CDP; Carbon dioxide; IDP

Pathways
Fanconi-bickel syndrome (SMP00572); Glycogenosis, Type VII. Tarui disease (SMP00531); glycolysis; Glycolysis / Gluconeogenesis (map00010); Glycolysis / Gluconeogenesis (map00010); Insulin signaling pathway (map04910); Leigh Syndrome (SMP00196); Maturity onset diabetes of the young (map04950); Primary hyperoxaluria II, PH2 (SMP00558); Purine metabolism (map00230); Pyruvate Decarboxylase E1 Component Deficiency (PDHE1 Deficiency) (SMP00334); Pyruvate Dehydrogenase Complex Deficiency (SMP00212); Pyruvate kinase deficiency (SMP00559); Pyruvate metabolism (map00620); Pyruvate metabolism (map00620); Type II diabetes mellitus (map04930); Warburg Effect (SMP00654)

Gene Ontology
Biological process: response to hypoxia; ATP biosynthetic process; response to cAMP; glycolysis; response to lithium ion; response to glucose stimulus; positive regulation of cellular metabolic process; energy reserve metabolic process; cellular response to insulin stimulus; response to nutrient; small molecule metabolic process; response to other organism; pyruvate biosynthetic process; endocrine pancreas development; response to heat; response to ATP
Cellular component: cytosol
Function: kinase activity; magnesium ion binding; transferase activity, transferring phosphorus-containing groups; transferase activity; catalytic activity; binding; metal ion binding; cation binding; pyruvate kinase activity; potassium ion binding; alkali metal ion binding; ion binding
Molecular function: ATP binding; pyruvate kinase activity; potassium ion binding; magnesium ion binding
Process: glycolysis; glucose catabolic process; glucose metabolic process; metabolic process; hexose metabolic process; monosaccharide metabolic process; alcohol metabolic process; small molecule metabolic process

References
PMID 15489334, PMID 19608861, PMID 17081983, PMID 1896471, PMID 3126495, PMID 3566732, PMID 8476433, PMID 8664896, PMID 8807089, PMID 9075576, PMID 10087985, PMID 10772876, PMID 11960989, PMID 2018831, PMID 1536957, PMID 8481523, PMID 8483951, PMID 8161798, PMID 8180378, PMID 7706479, PMID 9090535, PMID 9827908, PMID 9886305, PMID 9482576, PMID 11328279, PMID 19085939